Mitogen activated protein kinase (MAPK) signalling pathways mediate responses to a variety of stimuli, including ROS
Peroxiredoxins in Regulation of MAPK Signalling Pathways; Sensors and Barriers to Signal Transduction. Heather R. Latimer, et al. Mol Cells. 2016 Jan 31;39(1):40-45. PMC4749872, Fig. 1

Mitogen activated protein kinase (MAPK) signalling pathways mediate responses to a variety of stimuli, including ROS. MAPK pathways consist of a series of kinases: MAPKKK, MAPKK and MAPK, which are sequentially activated by phosphorylation. Three groups of MAPK, p38, JNK (c-Jun N-terminal kinase) and ERK (extracellular signal-regulated kinase), are preferentially activated by different MAPKK and MAPKKK. The activity of each kinase is also controlled by phosphatases. For example, to attenuate MAPK activity, protein tyrosine phosphatases (PTPs) dephosphorylate MAPK. Oligomerisation activates ASK1 by promoting autophosphorylation. Inactivation of phosphatases is an alternative mechanism to increase MAPK activity. For example, heat stress activation of the Sty1(Spc1) pathway in the fission yeast Schizosaccharomyces pombe involves inactivation of the PTP Pyp1 (). Steps in pathways which have been shown to be regulated by peroxiredoxins (pink) and/or thioredoxin (Trx1) are also indicated.

Possible Homo sapiens genes, matched automatically to the figure's text: HMOX2, MAP2K2, MAPK9, MAPK3, MAP2K5, MAP2K4, MAP2K1, RAF1, BRAF, MAP2K6, ARAF, MAPK1, MAP2K3, PRDX1, MAPK8, MAPK13, MAPK12, MAPK10, MAP3K5, MAPK14, MAPK11, DUSP1, TNF, MAP2K7, KMT2A, DUSP10, CRISP2
